# tRNA modification GTPase MnmE (gene MNME, UniProt A7H372, HMDBP13547)

Organism: Campylobacter jejuni subsp. doylei 269.97
EC: 3.6.-.-
Specific function: Exhibits a very high intrinsic GTPase hydrolysis rate. Involved in the addition of a carboxymethylaminomethyl (cmnm) group at the wobble position (U34) of certain tRNAs, forming tRNA-cmnm(5)s(2)U34.
Domains: MMR_HSR1 (PF01926), TrmE_N (PF10396), MnmE_helical (PF12631)

## Associated metabolites
Formyltetrahydrofolate

## Gene Ontology
Biological process: tRNA modification
Cellular component: cytoplasm
Molecular function: metal ion binding; GTPase activity; GTP binding